Cilazapril
Rattus norvegicus, Comparative Toxicogenomics Database, MeSH D017315

Cilazapril results in decreased expression of mRNA:
- Fgf2 (PMID 9640960)

Cilazapril results in decreased expression of protein:
- Fgf2 (PMID 9640960)

Cilazapril results in increased activity of protein:
- Ren (PMID 2425185)

Interactions in context:
- [Cilazapril co-treated with Losartan] promotes the reaction [Doxorubicin results in increased expression of AGTR1 mRNA] (PMID 15331931)
- Cilazapril promotes the reaction [Doxorubicin results in increased expression of AGTR1 mRNA] (PMID 15331931)
- Cilazapril inhibits the reaction [Doxorubicin results in decreased expression of AGTR2 mRNA] (PMID 15331931)
- [Losartan co-treated with Cilazapril] inhibits the reaction [Doxorubicin results in decreased expression of AGTR2 mRNA] (PMID 15331931)
- Cilazapril inhibits the reaction [SLC15A2 protein results in increased uptake of glycylsarcosine] (PMID 18713951)
- Cilazapril inhibits the reaction [Doxorubicin results in increased expression of TGFB1 protein] (PMID 15331931)
- [Losartan co-treated with Cilazapril] inhibits the reaction [Doxorubicin results in increased expression of TGFB1 protein] (PMID 15331931)

Effects on cell and tissue processes:
- Cilazapril results in increased apoptotic process, in Kidney, Cells (PMID 18925693)
- Cilazapril results in increased glomerular filtration, in Kidney (PMID 2965632)
- Cilazapril affects positive regulation of urine volume, in Kidney (PMID 1317902)
- Cilazapril results in increased positive regulation of urine volume, in Kidney (PMID 2965632)
- AGT protein affects the reaction [Cilazapril results in decreased regulation of blood pressure], in Cardiovascular System (PMID 2425185)
- AGT protein inhibits the reaction [Cilazapril results in decreased regulation of blood pressure], in Cardiovascular System (PMID 2965632)
- Cilazapril affects regulation of blood pressure, in Cardiovascular System (PMID 1317902)
- Cilazapril results in decreased regulation of blood pressure, in Cardiovascular System (PMID 2425185, 2965632, 8903652)
- Cilazapril results in decreased regulation of blood pressure, in Arteries (PMID 2468061)
- Isoproterenol promotes the reaction [Cilazapril results in decreased regulation of blood pressure], in Cardiovascular System (PMID 2425185)
- [Nitrendipine co-treated with Cilazapril] results in decreased regulation of blood pressure, in Arteries (PMID 2468061)
- Norepinephrine affects the reaction [Cilazapril results in decreased regulation of blood pressure], in Cardiovascular System (PMID 2425185)
- Cilazapril results in decreased regulation of organ growth, in Heart (PMID 2425185, 8903652)
- Cilazapril affects renal sodium excretion, in Kidney (PMID 1317902)
- Cilazapril results in increased renal sodium excretion, in Kidney (PMID 2965632)
